A compound

Properties:
  Formula: C21H24N2O2
  Exact mass: 336.1838
  Mol weight: 336.43

Reactions:
  this compound <=> Tabersonine (R13346, EC 5.5.1.38)
  this compound <=> Catharanthine (R13347, EC 5.5.1.37)
  Dihydroprecondylocarpine acetate <=> this compound + Acetate (R13376, EC 1.3.1.128)
  this compound + Acetate + NADP+ <=> Precondylocarpine acetate + NADPH + H+ (R13445, EC 1.3.1.128)

Pathways:
  Indole alkaloid biosynthesis (map00901)
  Metabolic pathways (map01100)
  Biosynthesis of secondary metabolites (map01110)

Modules:
  Vinblastine biosynthesis, geissoschizine => vinblastine (M00965)

The compound described above: Dehydrosecodine
KEGG compound C22960

Cross-references:
  PubChem: 500141091
